Mitochondrial Unfolded Protein Response: A Novel Protective Pathway Targeting Cardiomyocytes
The Mitochondrial Unfolded Protein Response: A Novel Protective Pathway Targeting Cardiomyocytes. Jinfeng Liu, et al. Oxid Med Cell Longev. 2022;2022:6430342. PMC9519344, F1

Regulatory mechanism of mitochondrial unfolded protein response. Mitochondrial unfolded protein response plays an important regulatory role in cell physiological activities. Under stress stimulation conditions such as ischemia/hypoxia or inflammation, the homeostasis of intracellular environment and mitochondrial homeostasis will be further destroyed. Oxidative phosphorylation (OXPHOS) disturbance, excessive ROS, impaired complex assembly (mitotic nucleoprotein imbalance), and accumulation of misfolded proteins further activate HSP47/PDIA46/ERDJ4 under the induction of mitochondrial proteins. Meanwhile, BIP/HRD-1 and IRE1α will activate in the intima. Together with HSP47/PDIA46/ERDJ4, it regulates the homeostasis of mitochondrial matrix and mitochondrial proteins, which is an important mechanism affecting mitochondrial protein homeostasis.

Automatic matches of the figure's words to Homo sapiens gene names (unchecked): DNAJB9, SERPINH1, GDF10, HSPA5, SYVN1
